Reaction: NADH (MNXM10) + H(+) (MNXM1) + 2-dehydro-D-erythronate (MNXM479111) = D-erythronate (MNXM164710) + NAD(+) (MNXM8)
Mass and charge balanced.

The same reaction in each source database:
- MetaCyc: D-erythronate + NAD+ => 2-dehydro-D-erythronate + NADH + H+
- Rhea: D-erythronate + NAD(+) = 2-dehydro-D-erythronate + NADH + H(+)
- ModelSEED: NAD + (2R,3R)-2,3,4-trihydroxybutanoate = NADH + H+ + (3R)-3,4-dihydroxy-2-oxobutanoate

Names: D-erythronate 2-dehydrogenase
EC numbers: 1.1.1.410 (D-erythronate 2-dehydrogenase)
Source identifiers: MetaCyc RXN-18591, Rhea 52544, ModelSEED rxn47795
MetaNetX MNXR169885
